A KEGG ortholog group

## Pathways
* Neuroactive ligand-receptor interaction (map04080)
* map04900 (map04900)

## Diseases
* Glucocorticoid resistance syndrome (H01702)

## Functional classification
* KEGG Orthology (KO) > Brite Hierarchies > Protein families: genetic information processing > Transcription factors
* KEGG Orthology (KO) > Brite Hierarchies > Protein families: signaling and cellular processes > Nuclear receptors
* Transcription factors > Eukaryotic type > Zinc finger > Cys4 estrogen receptor-like
* Nuclear receptors > 3. Estrogen like > 3C. 3-Ketosteroid receptor

The ortholog described above: glucocorticoid receptor
KEGG ortholog K05771
Symbol: NR3C1, GR

## Genes in model organisms
* Homo sapiens (human): NR3C1
* Mus musculus (house mouse): Nr3c1
* Rattus norvegicus (rat): Nr3c1
* Danio rerio (zebrafish): nr3c1

## Cross-references
* GO: 0004883

## References
* Hollenberg SM et al. Primary structure and expression of a functional human glucocorticoid receptor cDNA. Nature 318:635-41 (1985) PMID:2867473
* Vitellius G et al. Three Novel Heterozygous Point Mutations of NR3C1 Causing Glucocorticoid Resistance. Hum Mutat 37:794-803 (2016) doi:10.1002/humu.23008
